menaquinol-13 biosynthesis (MetaCyc pathway; reactions matched in BKMS-react)

- 1,4-dihydroxy-2-naphthoate polyprenyltransferase (EC 2.5.1.74) [Escherichia coli K-12 menA; Bacillus subtilis subsp. subtilis str. 168 menA]: all-trans-tridecaprenyl diphosphate + 1,4-dihydroxy-2-naphthoate + H+ = demethylmenaquinol-13 + diphosphate + CO2
   note: natural substrates
   ids: MetaCyc RXN-9365
- demethylmenaquinone methyltransferase (EC 2.1.1.163) [Escherichia coli K-12 ubiE; Bacillus subtilis subsp. subtilis str. 168 menG]: S-adenosyl-L-methionine + demethylmenaquinol-13 = menaquinol-13 + S-adenosyl-L-homocysteine + H+
   note: natural substrates
   ids: MetaCyc RXN-9366
Gene names in square brackets are Swiss-Prot proteins with that EC number.